A compound

Properties:
Formula: C44H64O24
Exact mass: 976.3788
Mol weight: 976.96

Reactions:
UDP-glucose + trans-Crocetin (beta-D-glucosyl) (beta-D-gentibiosyl) ester <=> UDP + this compound (R10990, EC 2.4.1.330)

Pathways:
Biosynthesis of various plant secondary metabolites (map00999)
Metabolic pathways (map01100)
Biosynthesis of secondary metabolites (map01110)

Modules:
Crocin biosynthesis, crocetin => this compound (M00900)

Classification:
Phytochemical compounds > Terpenoids > Carotenoids and apocarotenoids > Apocarotenoids
Secondary metabolites in pathway maps [br08011.html] > Biosynthetic pathways and modules of secondary metabolites

Name of this compound: Crocin
KEGG compound C08589

Cross-references:
CAS: 42553-65-1
PubChem: 10782
ChEBI: 79068
KNApSAcK: C00003769
J-GLOBAL: J16.015F
